Defective UGT1A4 causes hyperbilirubinemia

Organism: Homo sapiens
Source: Reactome R-HSA-5579016

UDP-glucuronosyltransferases (UGTs) play a major role in the conjugation and therefore elimination of potentially toxic xenobiotics and endogenous compounds. The 1-4 isoform UGT1A4 is able to act upon lipophilic bilirubin, the end product of heme breakdown. Defects in UGT1A4 can cause hyperbilirubinemia syndromes ranging from mild forms such as Gilbert syndrome (GILBS; MIM:143500) to the more severe Crigler-Najjar syndromes 1 and 2 (CN1, CN2; MIM:218800 and MIM:606785) (Sticova & Jirsa 2013, Strassburg 2010, Udomuksorn et al. 2007, Costa 2006, Maruo et al. 2000).
Evidence (PubMed): 24151358, 11061796, 20955959, 16386929, 18004206

Part of: Metabolic disorders of biological oxidation enzymes

Steps (the source gives no order):

Step 1. Defective UGT1A4 does not transfer GlcA from UDP-GlcA to BIL
Failed reaction: it does not take place, and no products form. Normal inputs: BIL + UDP-GlcA
Takes place in: endoplasmic reticulum lumen
Defective catalyst: UGT1A4 S376F [endoplasmic reticulum membrane], lacking its normal glucuronosyltransferase activity (EC 2.4.1.17)
Bilirubin (BIL) is a breakdown product of heme, causing death if allowed to accumulate in the blood. It is highly lipophilic and thus requires conjugation to become more water soluble to aid excretion. UGT1A1 and 4 are the only enzymes that transfer glucuronic acid (GlcA) to bilirubin to form either its monoglucuronide (BMG) or diglucuronide (BDG) conjugate. Defects in UGT1A4 can cause hyperbilirubinemia syndromes ranging from mild forms such as Gilbert syndrome (GILBS; MIM:143500) to the more severe Crigler-Najjar syndromes 1 and 2 (CN1, CN2; MIM:218800 and MIM:606785). A mutation causing the severest form, CN1, is S376F (Bosma et al. 1992).
Where:
  BIL = bilirubin(2-)
  UDP-GlcA = UDP-alpha-D-glucuronate(3-)
Evidence (PubMed): 1634050

Step 2. Defective UGT1A4 does not transfer GlcA from UDP-GlcA to BMG
Failed reaction: it does not take place, and no products form. Normal inputs: BMG + UDP-GlcA
Takes place in: endoplasmic reticulum lumen
Defective catalyst: UGT1A4 S376F [endoplasmic reticulum membrane], lacking its normal glucuronosyltransferase activity (EC 2.4.1.17)
Bilirubin (BIL) is a breakdown product of heme, causing death if allowed to accumulate in the blood. It is highly lipophilic and thus requires conjugation to become more water soluble to aid excretion. UGT1A1 and 4 are the only enzymes that transfer glucuronic acid (GlcA) to bilirubin to form either its monoglucuronide (BMG) or diglucuronide (BDG) conjugate. Defects in UGT1A4 can cause hyperbilirubinemia syndromes ranging from mild forms such as Gilbert syndrome (GILBS; MIM:143500) to the more severe Crigler-Najjar syndromes 1 and 2 (CN1, CN2; MIM:218800 and MIM:606785). A mutation causing the severest form, CN1, is S376F (Bosma et al. 1992).
Where:
  BMG = mono(glucosyluronic acid)bilirubin
Evidence (PubMed): 1634050

Members (1): UGT1A4